Data on one enzyme class from the literature (BRENDA)
Reaction: ATP + malate + CoA = ADP + phosphate + malyl-CoA
Reaction and mechanism in Pseudomonas sp.: ATP + malate + CoA = ADP + phosphate + malyl-CoA (random site reaction mechanism) [Surendranathan 1983]
Substrates and products in Pseudomonas sp.: ATP + malate + CoA -> ADP + phosphate + malyl-CoA [Willibald 1995, Surendranathan 1983, Hersh 1982, Elwell 1979, Hersh 1974]; ATP + malate + CoA -> ADP + phosphate + malyl-CoA (r) [Hersh 1981]; ATP + succinate + CoA -> ADP + phosphate + succinyl-CoA (r) [Hersh 1981]; arsenolysis reaction [Hersh 1981, Hersh 1974]; ATP + succinate + CoA -> ADP + phosphate + succinyl-CoA (random addition of substrates) [Hersh 1974]; arsenoslysis reaction is sequentially ordered, with succinyl-CoA binding prior to arsenate [Hersh 1974]; enzyme catalyzes a slow ATP-ADP exchange reaction which is stimulated by coenzyme A or succinyl-CoA, and a slow succinate-succinyl-CoA exchange reaction, which requires phosphate [Hersh 1974]; ATP + 2-mercaptosuccinate + CoA -> ADP + phosphate + 2-mercaptosuccinyl-CoA (activity is 18% relative to L-malate) [Hersh 1973]; ATP + DL-isocitrate + CoA -> ADP + phosphate + isocitryl-CoA (activity is 27% of the activity relative to L-malate) [Hersh 1973]; ATP + malate + CoA -> ADP + phosphate + malyl-CoA (activity with D-malate is 28% relative to L-malate) [Hersh 1973]; ATP + succinate + CoA -> ADP + phosphate + succinyl-CoA (activity is 105% relative to L-malate) [Hersh 1973]
Inhibitors (-) in Pseudomonas sp.: Methoxycarbonyl-CoA disulfide (ATP protects, low concentrations of succinyl-CoA protect, L-malate protects only in absence of added sulfate. The inhibitor produces half-of-the-sites reactivity with respect to enzyme phosphorylation) [Hersh 1982]; Chromium-ATP (dead-end inhibitor) [Hersh 1974]; phosphate (product inhibitor) [Hersh 1974]; succinyl-CoA (product inhibitor) [Hersh 1974]; DTNB [Hersh 1973]; NEM [Hersh 1973]; p-hydroxymercuribenzoate [Hersh 1973]
Specific activity in Pseudomonas sp.: 2.5 µmol/min/mg [Willibald 1995]; 7.4 µmol/min/mg [Elwell 1979]; 4.5 µmol/min/mg [Hersh 1973]
Subunits in Pseudomonas sp.: tetramer (2 * 34000 (alpha) + 2 * 42500 (beta), SDS-PAGE, the phosphoenzyme has an alpha2beta2 structure) [Elwell 1979]
Molecular weight in Pseudomonas sp.: 34000 Da (2 * 34000 (alpha) + 2 * 42500 (beta), SDS-PAGE, the phosphoenzyme has an alpha2beta2 structure) [Elwell 1979]; 42500 Da (2 * 34000 (alpha) + 2 * 42500 (beta), SDS-PAGE, the phosphoenzyme has an alpha2beta2 structure) [Elwell 1979]; 255000 Da (gel filtration, nonphosphorylated enzyme, in presence of 20% sucrose) [Elwell 1979]; 300000 Da (gel filtration, nonphosphorylated enzyme, in absence of sucrose) [Elwell 1979]; 290000 Da (gel filtration) [Hersh 1973]
pH stability in Pseudomonas sp.: the phosphorylated enzyme is acid labile and base stable [Elwell 1979]
Thermal stability in Pseudomonas sp.: 37 °C (70% loss of activity after 10 min) [Hersh 1973]
Stability in Pseudomonas sp.: during purification and storage, the enzyme preparation is supplemented with 50 mM KCl and 1 mM DTT to achieve an optimal stabilization [Willibald 1995]; rapidly denatured when frozen and thawed one time [Hersh 1973]
Storage in Pseudomonas sp.: 4°C, stable for several weeks [Hersh 1973]
Substrates and products in Pseudomonas sp. MA: ATP + malate + CoA -> ADP + phosphate + malyl-CoA (r) [Hersh 1981]; ATP + succinate + CoA -> ADP + phosphate + succinyl-CoA (r) [Hersh 1981]; arsenolysis reaction [Hersh 1981, Hersh 1974]; ATP + malate + CoA -> ADP + phosphate + malyl-CoA [Elwell 1979, Hersh 1974]; ATP + succinate + CoA -> ADP + phosphate + succinyl-CoA (random addition of substrates) [Hersh 1974]; arsenoslysis reaction is sequentially ordered, with succinyl-CoA binding prior to arsenate [Hersh 1974]; enzyme catalyzes a slow ATP-ADP exchange reaction which is stimulated by coenzyme A or succinyl-CoA, and a slow succinate-succinyl-CoA exchange reaction, which requires phosphate [Hersh 1974]; ATP + 2-mercaptosuccinate + CoA -> ADP + phosphate + 2-mercaptosuccinyl-CoA (activity is 18% relative to L-malate) [Hersh 1973]; ATP + DL-isocitrate + CoA -> ADP + phosphate + isocitryl-CoA (activity is 27% of the activity relative to L-malate) [Hersh 1973]; ATP + malate + CoA -> ADP + phosphate + malyl-CoA (activity with D-malate is 28% relative to L-malate) [Hersh 1973]; ATP + succinate + CoA -> ADP + phosphate + succinyl-CoA (activity is 105% relative to L-malate) [Hersh 1973]
Natural substrates and products in Aureobasidium pullulans: ATP + malate + CoA -> ADP + phosphate + malyl-CoA [Wu 2014]
Substrates and products in Aureobasidium pullulans: ATP + butyrate + CoA -> ADP + phosphate + butyryl-CoA [Wu 2014]; ATP + malonate + CoA -> ADP + phosphate + malonyl-CoA [Wu 2014]; ATP + oxalate + CoA -> ADP + phosphate + oxalyl-CoA [Wu 2014]; ATP + oxaloacetate + CoA -> ADP + phosphate + oxaloacetyl-CoA [Wu 2014]
Cofactors in Aureobasidium pullulans: ATP [Wu 2014]
Inhibitors (-) in Aureobasidium pullulans: ATP (high substrate concentrations of ATP inhibit the enzyme activity) [Wu 2014]
pH optimum in Aureobasidium pullulans: 8 [Wu 2014]
Temperature optimum in Aureobasidium pullulans: 25 °C [Wu 2014]
Cloning in Aureobasidium pullulans: expressed in Escherichia coli BL21(DE3) cells [Wu 2014]
Purification in Aureobasidium pullulans: Ni-NTA column chromatography [Wu 2014]
Natural substrates and products in Aureobasidium pullulans CCTCC M2012223: ATP + malate + CoA -> ADP + phosphate + malyl-CoA [Wu 2014]
Substrates and products in Aureobasidium pullulans CCTCC M2012223: ATP + butyrate + CoA -> ADP + phosphate + butyryl-CoA [Wu 2014]; ATP + malonate + CoA -> ADP + phosphate + malonyl-CoA [Wu 2014]; ATP + oxalate + CoA -> ADP + phosphate + oxalyl-CoA [Wu 2014]; ATP + oxaloacetate + CoA -> ADP + phosphate + oxaloacetyl-CoA [Wu 2014]
Natural substrates and products in Methanogenic bacterium: ATP + malate + CoA -> ? (malate:CoA ligase is involved in glycolate degradation pathway under strict anaerobic conditions) [Friedrich 1991a]
Substrates and products in Methanogenic bacterium: ATP + malate + CoA -> ADP + phosphate + malyl-CoA [Friedrich 1991a]
Natural substrates and products in Bacteria / Bacteria PerGlx1: ATP + malate + CoA -> ? [Friedrich 1991b]
Substrates and products in Bacteria / Bacteria PerGlx1: ATP + malate + CoA -> ADP + phosphate + malyl-CoA [Friedrich 1991b]
Substrates and products in Pseudomonas sp. AM1(2006): ATP + malate + CoA -> ADP + phosphate + malyl-CoA [Willibald 1995, Surendranathan 1983]

Enzyme: EC 6.2.1.9: malate-CoA ligase.
Class: Ligases > Forming carbon-sulfur bonds > Acid-thiol ligases
Synonyms: Malate thiokinase, Malyl coenzyme A synthetase, Malyl-CoA synthetase, MTK-alpha, MTK-beta, Synthetase, malyl coenzyme A
BRENDA pathways: ethylmalonyl-CoA pathway
KEGG pathways: Glyoxylate and dicarboxylate metabolism; Methane metabolism; Microbial metabolism in diverse environments
MetaCyc pathways: ethylmalonyl-CoA pathway; formaldehyde assimilation I (serine pathway)
Protein in Pseudomonas sp.: studied in [Willibald 1995, Hersh 1982, Hersh 1981, Elwell 1979, Hersh 1974, Hersh 1973]; gene ffsA [Surendranathan 1983]
Protein in Pseudomonas sp. MA: studied in [Hersh 1981, Elwell 1979, Hersh 1974, Hersh 1973]
Protein in Aureobasidium pullulans: studied in [Wu 2014]
Protein in Aureobasidium pullulans CCTCC M2012223: studied in [Wu 2014]
Protein in Methanogenic bacterium: coculture of Methanospirillum hungatii strain SK, Acetobacterium woodii, and Desulfovibrio vulgaris strain Marburg [Friedrich 1991a]
Protein in Bacteria / Bacteria PerGlx1: studied in [Friedrich 1991b]
Protein in Pseudomonas sp. AM1(2006): studied in [Willibald 1995]; gene ffsA [Surendranathan 1983]

References:
[Friedrich 1991a] Friedrich, M.; Laderer, U.; Schink, B. Fermentative degradation of glycolic acid by defined synthrophic cocultures (1991), Arch. Microbiol., 156, 398-404.
[Friedrich 1991b] Friedrich, M.; Schink, B. Fermentative degradation of glyoxylate by a new strictly anaerobic bacterium (1991), Arch. Microbiol., 156, 392-397.
[Willibald 1995] Willibald, B.; Boves, H.; Holler, E. Preparative synthesis of beta-L-malyl-coenzyme A assisted by malyl-coenzyme A synthetase from Pseudomonas AM1 (1995), Anal. Biochem., 227, 363-367.
[Surendranathan 1983] Surendranathan, K.K.; Hersch, L.B. Malate thiokinase. Evidence for a random site reaction mechanism (1983), J. Biol. Chem., 258, 3794-3798.
[Hersh 1982] Hersh, L.B.; Surendranathan, K.K. Reaction of malate thiokinase with methoxycarbonyl-CoA disulfide (1982), J. Biol. Chem., 257, 11633-11638.
[Hersh 1981] Hersh, L.B.; Peet, M. Half-of-the-sites reactivity in the malate thiokinase reaction (1981), J. Biol. Chem., 256, 1732-1737.
[Elwell 1979] Elwell,M.; Hersh, L.B. Substrate-dependent dissociation of malate thiokinase (1979), J. Biol. Chem., 254, 2434-2438.
[Hersh 1974] Hersh, L.B. Malate thiokinase. The reaction mechanism as determined by initial rate studies (1974), J. Biol. Chem., 249, 6264-6271.
[Hersh 1973] Hersh, L.B. Malate adenosine triphosphate lyase. Separation of the reaction into a malate thiokinase and malyl coenzyme A lyase (1973), J. Biol. Chem., 248, 7295-7303.
[Wu 2014] Wu, X.; Zhou, F.; Tu, G.; Zou, X. Gene cloning, expression and characterization of malate-CoA ligase in the polymerization pathway of polymalic acid from Aureobasidium pullulans (2014), Acta Microbiol. Sin., 54, 919-925 .